AMP biosynthesis via salvage pathway in Methanocella arvoryzae (strain DSM 22066 / NBRC 105507 / MRE50)

Class: Purine metabolism

Sub-pathway: AMP from ADP
Step 1 of 1: Adenylate kinase, gene adk (UNCMA_06270), UniProt Q0W1W4, EC 2.7.4.3
  AMP + ATP = 2 ADP [RHEA:12973]
  Location: Cytoplasm
  Evidence for the pathway: by sequence model
